Gestational diabetes mellitus
Key event 1953, AOP-Wiki

Level of organisation: Individual
Upstream events: Abnormal, Glucose homeostasis

Part of:
- Increased tumor necrosis factor (TNF) leading to increased risk of gestational diabetes mellitus (GDM) (AOP 431, as adverse outcome)